# ferredoxin
KEGG ortholog K11107
Symbol: yfaE

Functional classification:
  KEGG Orthology (KO) > Not Included in Pathway or Brite > Unclassified: metabolism > Energy metabolism

Genes in model organisms:
  Escherichia coli K-12 MG1655: yfaE

Cross-references:
  COG: COG0633

References:
  Wu CH et al. YfaE, a ferredoxin involved in diferric-tyrosyl radical maintenance in Escherichia coli ribonucleotide reductase. Biochemistry 46:11577-88 (2007) PMID:17880186
